Mcmdc2 (MGI:MGI:3045334)
GO-CAM causal activity model. Organism: Mus musculus.

Annotated activities:
- Mcmdc2 acts causally upstream of or within meiotic recombination nodule assembly [PMID 27760146]
- Mcmdc2 acts causally upstream of or within oogenesis [PMID 27760146]
- Mcmdc2 acts causally upstream of or within synaptonemal complex assembly (occurs in spermatocyte) [PMID 27760146]
- Mcmdc2 acts causally upstream of or within spermatogenesis [PMID 27760146]
- Mcmdc2 acts causally upstream of or within double-strand break repair involved in meiotic recombination [PMID 27760146]
- Mcmdc2 acts causally upstream of or within late meiotic recombination nodule assembly [PMID 27760146]
- Mcmdc2 acts causally upstream of or within synaptonemal complex assembly (occurs in oocyte) [PMID 27760146]